Complex: Stat3-Crebbp complex
Species: Mus musculus
Database: CORUM
Functions: brain development
Purification: chromatin immunoprecipitation assays
Reference: PMID 15852015

Subunits (2):
- Crebbp (CREB binding protein): CREB-binding protein
- Stat3 (signal transducer and activator of transcription 3): Signal transducer and activator of transcription 3
